MNXR137631: b-ketoacyl synthetase (Iso-C6:0)

Reaction: 2-methylpropanoyl-CoA + Malonyl-acyl-carrierprotein- + 2 NADPH = CO2 + 2 NADP(+) + CoA + Iso-C6:0 ACP + H2O
Not balanced or not checked.
EC numbers: 2.3.1.41 (beta-ketoacyl-[acyl-carrier-protein] synthase I)

The same reaction in each source database:
- ModelSEED rxn13676 (b-ketoacyl synthetase (Iso-C6:0); C60ISN): 2 NADPH + 3 H+ + Isobutyryl-CoA + Malonyl-acyl-carrierprotein- = H2O + 2 NADP + CoA + CO2 + Iso-C6:0 ACP
